Relationships between DNA methylation and sorafenib resistance in HCC
Comprehensive review and updated analysis of DNA methylation in hepatocellular carcinoma: From basic research to clinical application. Lin Su, et al. Clin Transl Med. 2024 Nov;14(11). PMC11513202, F4

Relationships between DNA methylation and sorafenib resistance in HCC. DNA methylation is obviously involved in sorafenib resistance for patients with HCC. Microrchidia 2 (MORC2) interacts with DNA methyltransferase 3a (DNMT3A) at the promoters of neurofibromin 2 (NF2) and kidney and brain protein (KIBRA) genes, leading to DNA hypermethylation and transcription inhibition. The expression silence of NF2 and KIBRA significantly inactivates the Hippo pathway, thereby causing sorafenib resistance. Meanwhile, DNA hypermethylation also significantly reduces the expression of BCL2 interacting protein 3 (BNIP3) and BCL2/adenovirus E1B 19 kDa interacting protein 3‐like (BNIP3L). However, menstrual blood‐derived stem cells (MenSCs) effectively upregulate the expression of BNIP3 and BNIP3L by mediating significant DNA promoter demethylation through ten‐eleven translocation methylcytosine dioxygenase 2 (TET2), thereby reversing sorafenib resistance in HCC cells. Besides, DNA hypermethylation of long non‐coding RNA (LncRNA) H19, HDAC11, cytochrome P450 1A2 (CYP1A2) and inhibitor of DNA binding 1 (ID1)‐induced transcription inhibition also affect sorafenib resistance of HCC. Simultaneously, in sorafenib‐resistant HCC cells, PD‐L1 activates the expression of DNA methyltransferase 1 (DNMT1) via STAT3 and induces the DNA methylation of downstream genes. Furthermore, DNMT3A‐TET2 crosstalk increases the level of promotor DNA methylation of tumour suppressors through a corepressor complex with HDAC2 followed by the decreased expression of related genes, then resulting sorafenib resistance in HCC. These findings demonstrate that DNA methylation plays a significant role in sorafenib resistance. Targeting DNA methylation‐related genes may effectively reverse sorafenib resistance in HCC

Text mining of the figure suggests these Homo sapiens genes: DNMT3A, MORC2, NF2, H19, HDAC11, BNIP3, BNIP3L, DNMT1, CYP1A2, STAT3, HDAC2, TET2, NDUFA13
